MNXR157842: Glutamyl tRNAgln synthetase

Reaction: Glutamine tRNA charged with glutamate + diphosphate + AMP = ATP + a tRNAGln + L-glutamate
Not balanced or not checked.

The same reaction in each source database:
- BiGG GLUTRS2 (Glutamyl tRNAgln synthetase): AMP C10H12N5O7P + H+ + Diphosphate + Glutamine tRNA charged with glutamate = ATP C10H12N5O13P3 + L-Glutamate + TRNA(Gln)
